alpha-D-Glc-(1->3)-alpha-D-Man-(1->2)-alpha-D-Man-(1->2)-alpha-D-Man-(1->3)-[alpha-D-Man-(1->2)-alpha-D-Man-(1->3)-[alpha-D-Man-(1->2)-alpha-D-Man-(1->6)]-alpha-D-Man-(1->6)]-beta-D-Man-(1->4)-beta-D-GlcNAc-(1->4)-alpha-D-GlcNAc-diphosphodolichol (cpd43367) in ModelSEED biochemistry

Formed in:
- Dolichyl beta-D-glucosyl phosphate + alpha-D-Man-(1->2)-alpha-D-Man-(1->2)-alpha-D-Man-(1->3)-[alpha-D-Man-(1->2)-alpha-D-Man-(1->3)-[alpha-D-Man-(1->2)-alpha-D-Man-(1->6)]-alpha-D-Man-(1->6)]-beta-D-Man-(1->4)-beta-D-GlcNAc-(1->4)-alpha-D-GlcNAc-diphosphodolichol <=> H+ + Dolichyl phosphate + alpha-D-Glc-(1->3)-alpha-D-Man-(1->2)-alpha-D-Man-(1->2)-alpha-D-Man-(1->3)-[alpha-D-Man-(1->2)-alpha-D-Man-(1->3)-[alpha-D-Man-(1->2)-alpha-D-Man-(1->6)]-alpha-D-Man-(1->6)]-beta-D-Man-(1->4)-beta-D-GlcNAc-(1->4)-alpha-D-GlcNAc-diphosphodolichol (rxn49972)
Consumed in:
- Dolichyl beta-D-glucosyl phosphate + alpha-D-Glc-(1->3)-alpha-D-Man-(1->2)-alpha-D-Man-(1->2)-alpha-D-Man-(1->3)-[alpha-D-Man-(1->2)-alpha-D-Man-(1->3)-[alpha-D-Man-(1->2)-alpha-D-Man-(1->6)]-alpha-D-Man-(1->6)]-beta-D-Man-(1->4)-beta-D-GlcNAc-(1->4)-alpha-D-GlcNAc-diphosphodolichol <=> H+ + Dolichyl phosphate + alpha-D-Glc-(1->3)-alpha-D-Glc-(1->3)-alpha-D-Man-(1->2)-alpha-D-Man-(1->2)-alpha-D-Man-(1->3)-[alpha-D-Man-(1->2)-alpha-D-Man-(1->3)-[alpha-D-Man-(1->2)-alpha-D-Man-(1->6)]-alpha-D-Man-(1->6)]-beta-D-Man-(1->4)-beta-D-GlcNAc-(1->4)-alpha-D-GlcNAc-diphosphodolichol (rxn49996)